Jasmonate singaling pathway map was constructed by CellDesigner4.4 using systems biology graphical nonation (SBGN)
Modeling of the jasmonate signaling pathway in Arabidopsis thaliana with respect to pathophysiology of Alternaria blight in Brassica. Rajesh Kumar Pathak, et al. Sci Rep. 2017;7:16790. PMC5711873, F2

Jasmonate singaling pathway map was constructed by CellDesigner4.4 using systems biology graphical nonation (SBGN). A total number of 37 reactions and 44 species were included. The process diagrams, explicitly displaying unknown molecule, receptors, proteins, protein in phosphorylated forms, simple molecules and different cellular compartment. The active state of the molecules is indicated by a dashed line surrounding the molecule and defense response in the form of phenotype symbol with different colors and shape.

Possible Homo sapiens genes, matched automatically to the figure's text: CUL1, RBX1, SKP1
